# Thevetin B
KEGG compound C08856

[Properties]
* Formula: C42H66O18
* Exact mass: 858.4249
* Mol weight: 858.9626

[Classification]
* Lipids > ST  Sterol lipids > ST01 Sterols > ST0112 Cardanolides and derivatives
* Phytochemical compounds > Terpenoids > Steroids > Cardanolide
* Glycosides > O-glycosides > Cardiac glycosides

[Cross-references]
* CAS: 27127-79-3
* PubChem: 11049
* ChEBI: 27511
* LIPIDMAPS: LMST01120011
* 3DMET: B02465
* NIKKAJI: J17.336C
